Equation: N(5)-hydroxy-L-ornithine = (3S)-1,2-diazinane-3-carboxylate + H2O + H(+)
Left side:
- N(5)-hydroxy-L-ornithine [N5-hydroxy-L-ornithine zwitterion]: CHEBI:78275; formula C5H12N2O3, charge 0; SMILES [NH3+][C@@H](CCCNO)C(=O)[O-]
Right side:
- (3S)-1,2-diazinane-3-carboxylate: CHEBI:180656; formula C5H9N2O2, charge -1; SMILES O=C([O-])[C@@H]1CCCNN1
- H2O [water]: CHEBI:15377; formula H2O, charge 0; SMILES O
- H(+) [hydron]: CHEBI:15378; formula H, charge 1; SMILES [H+]
Reaction SMILES (left to right): [NH3+][C@@H](CCCNO)C(=O)[O-]>>[H][C@@]1(C(=O)[O-])CCCNN1.[H]O[H].[H+]
Status: approved, chemically balanced.

Literature: PMID:28628093

Enzyme classification: EC 4.8.1.1, L-piperazate synthase
Cross-references: MetaCyc RXN-22541
Rhea entry RHEA:68568.
